# TCF19 (transcription factor 19)

Organism: Homo sapiens
Source: CollecTRI2
Regulator class: other regulator or complex
Content: signed links from curated resources and from text mining of abstracts (ExTRI2); counts in brackets are statements of an increase or a decrease

Repressed targets (1):
- CCNE1 (cyclin E1): TRRUST; PMID 15051733
